Pathway figure: Final infarct size is due to injury conferred during ischaemia and also the injury incurred as a result of ischaemia reperfusion injury (IRI)
Paper: Study of respiratory chain dysfunction in heart disease. Seyyed Hossein Hassanpour, et al. J Cardiovasc Thorac Res. 2018;10(1):1-13. PMC5913686, F3

Caption: Final infarct size is due to injury conferred during ischaemia and also the injury incurred as a result of ischaemia reperfusion injury (IRI). The damage occurring on reperfusion is largely determined by a massive burst of ROS production originating from ischaemically damaged mitochondria. During ischaemia intracellular ATP levels and pH drop due to impaired OXPHOS and a switch to anaerobic glycolysis with lactic acid production. The intracellular proton accumulation activates the Na/Hantiporter and sodium enters the intracellular space. The ATP dependent Na/K antiporter is now unable to remove the intracellular Na and excess Na leads to a reversal of the Na/Ca antiporter with a resultant increase of intracellular calcium and mitochondrial swelling. The Influx of calcium into the mitochondria and an increase in ROS production both favour the opening of the mitochondrial permeability transition pore (mPTP), but the associated low pH prevents its opening (). ROS production during ischaemia is promoted by the accumulation of electrons within the ETC as hypoxia halts, or even reverses the electron flow. ETC complexes are in a reduced state which promotes acceptance of the electrons by the remaining oxygen to form superoxide. Following reperfusion pH recovers quickly towards normal and these results in opening of the mPTP within a few minutes of reperfusion., During early reperfusion and reoxygenation the ischemia damaged ETC in the presence of an abrupt increase in flow of accumulated electrons and an associated increase in electron leak (mainly at complex I and III) is responsible for a burst in superoxide production ().- Opening of the non-specific mPTP results in sudden dissipation of the electrochemical gradient across the inner mitochondrial membrane causing hydrolysis rather than synthesis of ATP and perpetuation of further ROS production which leads to irreversible oxidization of proteins, DNA, and lipids, release of cytochrome c and activation of apoptotic pathways., Reperfusion also results in local and systemic inflammatory reactions involving activation of neutrophils and platelets. The inhibition of mPTP opening has become a common final target for cytoprotective strategies in ischaemia-reperfusion injury.,, Cyclosporine A is a direct mPTP opening inhibitor and has been shown to decrease the infarct size following reperfusion in a pilot study of 58 patients presenting with acute STEMI ()., Another promising agent which is scavenging excess ROS and appears to inhibit mPTP opening is edaravone (MCI-186) (). This antioxidant, approved for treatment of acute ischaemic stroke in Japan and China, was evaluated in a clinical trial in which it was administered 10 minutes before reperfusion in acute myocardial infarction and decreased size and preserved cardiac function (n = 80). TRO40303 is another novel cytoprotective agent acting via inhibition of mPTP opening which is currently being investigated for clinical use in acute myocardial infarction. Other experimental strategies comprise induction of upstream endogenous protective mechanisms by ischaemic conditioning or pharmacological targeting of upstream conditioning cascade of cytosol located pro-survival enzymes which inhibit mPTP opening such as RISK (Reperfusion Injury Salvage Kinase), SAFE (Survivor Activating Factor Enhancement) pathways by adenosine, opioids, ANP, PDE5 inhibitors and others and are reviewed in detail elsewhere.,, Activation of AMPK (adenosine mono-phosphate activated protein kinase) which beneficially modulates substrate transport and substrate oxidation in the reperfusion phase is another recognized pathway to prevent IRI. A novel strategy is modulation of the ETC and related mitochondrial ROS production to confer cytoprotection against myocardial injury on reperfusion and is discussed below. Ischaemic conditioning is a strategy to limit myocardial infarction size by induction of ischaemia either locally (by intermittent occlusion of the affected coronary vessel) or remotely in a distant organ (typically a limb) inducing myocardium cytoprotection. Ischaemic conditioning can be applied at different time points: before begin of ischaemia (PRE- conditioning, IPC), during ongoing myocardial ischaemia (PER-conditioning, IPerC) or at onset of reperfusion (POST-conditioning, IPostC). The ischaemia or pharmacological IPerC and IPostC strategies are clinically relevant in the setting of acute myocardial infarction,; whereas IPC has been successfully used in elective cardiac surgery or elective PCI setting where it reduced infarct size and improved post-ischaemic function.- One of the cytoprotective mechanisms of IPC is an induction of a slight degree of MIM depolarization which protects against ROS induced damage. This mild proton leak induced by acute IPC is mediated mainly by UCPs (UCP 2 and 3). Late IPC leads to an increase in UCP2 expression. On its own the augmented uncoupling should impair energetic efficiency, however IPC also increases expression of complex IV and ATP synthase supporting ATP production with a favourable energetic profile during repeated hypoxia. Inhibition of complex I (a major ROS source) by acute IPC mediated by reversible s-nitration is another mechanism protecting from damage on reperfusion (). There has been a surge in interest in the potential use of nitrite (NO2-) in the treatment of IRI. Under hypoxic conditions nitrite can be reduced to nitric oxide (NO), and is thought to act as the largest storage pool for the metabolically active NO., Cardioprotection is conferred during ischaemia by NO donors inhibiting both complex I (decreasing ROS production) and complex IV ()., Under hypoxic conditions, nitrite is reduced to NO and similarly to ischaemic preconditioning confers cytoprotection via blockade and S-nitrosation of complex I in mouse heart during ischaemia and reperfusion.,,, We and others are currently undertaking phase II trials investigating the cytoprotective effects of iv nitrite in early reperfusion phase in patients with ST-elevation myocardial infarction ()., Amobarbital, a complex l inhibitor, preserves mitochondrial respiration and decreases myocardial injury both during ischaemia, and during early reperfusion. It attenuates ROS generation with consequent decrease in infarct size ()., Unfortunately despite strong animal experimental evidence of its cytoprotective properties, exerting its action even in aged hearts lacking upstream signalling pathways of post-conditioning, this barbiturate narcotic historically used as a “truth serum” has not found its way to human IRI studies yet. Multiple other therapies are currently developed for the treatment of ischaemic heart disease and IRI; however they often do not target the RC directly and are reviewed elsewhere.
